UMP biosynthesis via de novo pathway in Prochlorococcus marinus (strain MIT 9303)

Class: Pyrimidine metabolism

Sub-pathway: (S)-dihydroorotate from bicarbonate
Step 2 of 3: Aspartate carbamoyltransferase catalytic subunit, gene pyrB (P9303_23931), UniProt A2CCB6, EC 2.1.3.2
  carbamoyl phosphate + L-aspartate = N-carbamoyl-L-aspartate + phosphate + H(+) [RHEA:20013]
  Evidence for the pathway: by sequence model

Sub-pathway: UMP from orotate
Step 1 of 2: Orotate phosphoribosyltransferase, gene pyrE (P9303_24961), UniProt A2CCL7, EC 2.4.2.10
  orotidine 5'-phosphate + diphosphate = orotate + 5-phospho-alpha-D-ribose 1-diphosphate [RHEA:10380]
  Cofactors: Mg(2+)
  Evidence for the pathway: by sequence model
